# CYP26A1
Type: protein
Organism: Homo sapiens
Identifier: O43174
Protein name: Cytochrome P450 26A1

Targets:
1. CYP26A1 down-regulates the activity of all-trans-retinoic acid (small molecule) by chemical inhibition. PMID 9716180
2. CYP26A1 down-regulates the quantity of all-trans-retinoic acid (small molecule) by chemical modification. PMID 31963453